# GRB2-PTPN6-SOS1 complex

Organism: Homo sapiens
Source: CORUM
Cell line: P815 cells
Purification: coimmunoprecipitation
Reference: PMID 8632004

PTPN6 interactions with Grb2 and SOS1 were examined in steel factor-treated cells, and, interactions between this phosphatase and both GRB2 and SOS1 were increased, following cell activation.

Subunits (3):
- GRB2 (growth factor receptor bound protein 2): Growth factor receptor-bound protein 2
- PTPN6 (protein tyrosine phosphatase non-receptor type 6): Tyrosine-protein phosphatase non-receptor type 6
- SOS1 (SOS Ras/Rac guanine nucleotide exchange factor 1): Son of sevenless homolog 1

Functions: positive regulation of mitotic cell cycle
